N-(2-cyclohexyloxy-4-nitrophenyl)methanesulfonamide
Bos taurus, Comparative Toxicogenomics Database, MeSH C080955

N-(2-cyclohexyloxy-4-nitrophenyl)methanesulfonamide results in decreased activity of protein:
- PTGS2 (PMID 18463360)

Interactions in context:
- N-(2-cyclohexyloxy-4-nitrophenyl)methanesulfonamide inhibits the reaction [Dinoprostone results in decreased susceptibility to [TNF protein co-treated with IFNG protein]] (PMID 18463360)
- N-(2-cyclohexyloxy-4-nitrophenyl)methanesulfonamide inhibits the reaction [Dinoprost results in decreased susceptibility to [TNF protein co-treated with IFNG protein]] (PMID 18463360)

Effects on cell and tissue processes:
- N-(2-cyclohexyloxy-4-nitrophenyl)methanesulfonamide inhibits the reaction [TGFB2 inhibits the reaction [FGF2 results in increased cell population proliferation]], in Cornea, Epithelial Cells (PMID 16963022)
